Data on one enzyme class from the literature (BRENDA)
Reaction: (S)-2-ureidoglycine + H2O = (S)-ureidoglycolate + NH3

Natural substrates and products:
- (S)-2-ureidoglycine + H2O -> (S)-ureidoglycolate + NH3; Arabidopsis thaliana [Shin 2012]
- (S)-ureidoglycine + H2O -> (S)-ureidoglycolate + NH3; Escherichia coli [Serventi 2010]

Substrates and products:
- (S)-ureidoglycine + H2O -> (S)-ureidoglycolate + NH3; Arabidopsis thaliana [Werner 2010]
- (S)-ureidoglycine + H2O -> (S)-ureidoglycolate + NH3 (ammonia is released through hydrolysis of S-ureidoglycine. Hydrolysis then inverts the configuration and yields (S)-ureidoglycolate); Escherichia coli, Arabidopsis thaliana [Serventi 2010]

Metals and ions:
- Mn2+ (contains Mn2+, the Mn2+ ion acts as a molecular anchor to bind (S)-ureidoglycine, and its binding mode dictates the enantioselectivity of the reaction); Arabidopsis thaliana [Shin 2012]
- Mn2+ (required); Escherichia coli, Arabidopsis thaliana [Serventi 2010]

KM:
- 1.77 mM for (S)-2-ureidoglycine (wild type enzyme, at pH 8.5 and 30°C); Arabidopsis thaliana [Shin 2012]
- 2.3 mM for (S)-2-ureidoglycine (mutant enzyme Y252F, at pH 8.5 and 30°C); Arabidopsis thaliana [Shin 2012]
- 3.46 mM for (S)-2-ureidoglycine (mutant enzyme K291R, at pH 8.5 and 30°C); Arabidopsis thaliana [Shin 2012]

kcat:
- 493 s-1 for (S)-2-ureidoglycine (mutant enzyme K291R, at pH 8.5 and 30°C); Arabidopsis thaliana [Shin 2012]
- 73 s-1 for (S)-2-ureidoglycine (mutant enzyme Y252F, at pH 8.5 and 30°C); Arabidopsis thaliana [Shin 2012]
- 761 s-1 for (S)-2-ureidoglycine (wild type enzyme, at pH 8.5 and 30°C); Arabidopsis thaliana [Shin 2012]

kcat/KM:
- 143 mM-1 s-1 for (S)-2-ureidoglycine (mutant enzyme K291R, at pH 8.5 and 30°C); Arabidopsis thaliana [Shin 2012]
- 32 mM-1 s-1 for (S)-2-ureidoglycine (mutant enzyme Y252F, at pH 8.5 and 30°C); Arabidopsis thaliana [Shin 2012]
- 429 mM-1 s-1 for (S)-2-ureidoglycine (wild type enzyme, at pH 8.5 and 30°C); Arabidopsis thaliana [Shin 2012]

Localisation:
- cytosol; Escherichia coli [Serventi 2010]
- endoplasmic reticulum; Arabidopsis thaliana [Serventi 2010, Werner 2010]

Variants:
- E235A (inactive); Arabidopsis thaliana [Shin 2012]
- E235Q (inactive); Arabidopsis thaliana [Shin 2012]
- H237A (inactive); Arabidopsis thaliana [Shin 2012]
- H241A (inactive); Arabidopsis thaliana [Shin 2012]
- K291A (inactive); Arabidopsis thaliana [Shin 2012]
- K291R (the mutant shows reduced activity compared to the wild type); Arabidopsis thaliana [Shin 2012]
- Q275A (inactive); Arabidopsis thaliana [Shin 2012]
- Y252F (the mutant shows reduced activity compared to the wild type); Arabidopsis thaliana [Shin 2012]
- Y287A (inactive); Arabidopsis thaliana [Shin 2012]
- Y287F (inactive); Arabidopsis thaliana [Shin 2012]

Subunits:
- homooctamer (8 * 30200, SDS-PAGE); Arabidopsis thaliana [Shin 2012]

Molecular weight:
- 200000 Da (gel filtration); Arabidopsis thaliana [Shin 2012]
- 30200 Da (8 * 30200, SDS-PAGE); Arabidopsis thaliana [Shin 2012]

pH optimum:
- 7.2 (assay at); Escherichia coli, Arabidopsis thaliana [Serventi 2010]

Temperature optimum:
- 25 °C (assay at); Escherichia coli, Arabidopsis thaliana [Serventi 2010]

Crystal structure:
- seleno-L-methionine-labelled enzyme, hanging drop vapor diffusion method, using either 0.1 M phosphate citrate, pH 4.2, 10% (w/v) PEG 3000, 0.2 M NaCl or 0.1 M HEPES, pH 7.5, 7% (w/v) PEG 8000, 8% (v/v) ethylene glycol; Arabidopsis thaliana [Shin 2012]

Cloning:
- expressed in Escherichia coli B834 and BL21 (DE3) cells; Arabidopsis thaliana [Shin 2012]

Purification:
- immobilized metal affinity column chromatography and Superdex 200 gel filtration; Arabidopsis thaliana [Shin 2012]

Enzyme: EC 3.5.3.26: (S)-ureidoglycine aminohydrolase.
Class: Hydrolases > Acting on carbon-nitrogen bonds, other than peptide bonds > In linear amidines
Synonyms: S-ureidoglycine aminohydrolase, UGLYAH, ureidoglycine aminohydrolase, ylbA
BRENDA pathways: allantoin degradation
KEGG pathways: Microbial metabolism in diverse environments; Purine metabolism
MetaCyc pathways: allantoin degradation to glyoxylate II; allantoin degradation to ureidoglycolate II (ammonia producing)
Protein:
- allE (P75713); Escherichia coli [Serventi 2010]
- UGLYAH (Q8GXV5); Arabidopsis thaliana [Serventi 2010, Werner 2010, Shin 2012]
Names used:
- S-ureidoglycine aminohydrolase; Escherichia coli, Arabidopsis thaliana [Serventi 2010]
- UGLYAH; Arabidopsis thaliana [Serventi 2010, Werner 2010, Shin 2012]
- ureidoglycine aminohydrolase; Arabidopsis thaliana [Werner 2010]
- ylbA; Escherichia coli, Arabidopsis thaliana [Serventi 2010, Werner 2010]

References:
[Serventi 2010] Serventi, F.; Ramazzina, I.; Lamberto, I.; Puggioni, V.; Gatti, R.; Percudani, R. Chemical basis of nitrogen recovery through the ureide pathway: Formation and hydrolysis of S-ureidoglycine in plants and bacteria (2010), ACS Chem. Biol., 5, 203-214.
[Werner 2010] Werner, A.; Romeis, T.; Witte, C. Ureide catabolism in Arabidopsis thaliana and Escherichia coli (2010), Nat. Chem. Biol., 6, 19-21.
[Shin 2012] Shin, I.; Percudani, R.; Rhee, S. Structural and functional insights into (S)-ureidoglycine aminohydrolase, key enzyme of purine catabolism in Arabidopsis thaliana (2012), J. Biol. Chem., 287, 18796-18805.